The effect of miR-1 loss on glycolytic and pentose phosphate enzymes and intermediates
microRNA-1 regulates metabolic flexibility by programming adult skeletal muscle pyruvate metabolism. Ahmed Ismaeel, et al. Mol Metab. 2025 Aug;98(NA). PMC12214129, F8

Summary of the effect of miR-1 loss on glycolytic and pentose phosphate enzymes and intermediates.Glycolytic and pentose phosphate pathway enzymes (ovals) and intermediates (text) depicted. Enzymes up-regulated in miR-1 KO RNA-seq or mitochondrial proteomics indicated by green color, and inactivated enzymes indicated by red color. Up-regulated metabolites in miR-1 KO metabolomics indicated by bolded green text. Green plus sign indicates positive regulation. Target symbol indicates eCLIP-seq-defined miR-1 target. Created using Biorender.com

Candidate Homo sapiens genes, from OCR of the figure and alias matching: G6PD, H6PD, PGD, GPI, ALDOA, GAPDH, ENO1, PTBP1, PDK4, SLC16A3
